Organism: Bos taurus
Type: enzyme
EC: 7.1.1.2
General function: Energy production and conversion
Specific function: Core subunit of the mitochondrial membrane respiratory chain NADH dehydrogenase (Complex I) that is believed to belong to the minimal assembly required for catalysis. Complex I functions in the transfer of electrons from NADH to the respiratory chain. The immediate electron acceptor for the enzyme is believed to be ubiquinone.

## Associated metabolites
NAD; Ubiquinol; QH2; NADH; Ubiquinone; Ubiquinol-6

Protein: NADH-ubiquinone oxidoreductase chain 5 (gene MT-ND5, UniProt P03920, BMDBP00303)